Kinetic measurements of one enzymatic reaction
Bacillus thermoproteolyticus: thermolysin (EC 3.4.24.27), npr (P00800). Source: Thermolysin: kinetic study with oligopeptides (PMID 4993757).
  - forward direction; rate law Michaelis-Menten; pH 7, 40 °C; kcat/Km(Benzyloxycarbonyl-Phe-Ser-Ala) 1900 M^-1 s^-1, kcat 3 s^-1, concentration(unknown compound) 0.0004 mg/ml, Km(Benzyloxycarbonyl-Phe-Ser-Ala) 0.0016 M, concentration(Benzyloxycarbonyl-Phe-Ser-Ala) 0.0025 M

Reaction: H2O + Benzyloxycarbonyl-Phe-Ser-Ala <-> Benzyloxycarbonyl-Phe + Ser-Ala (SABIO-RK)
MetaNetX Reaction: MNXR132408